Organism: Pseudomonas aeruginosa PAO1
Location: Periplasmic
General function: carbon utilization, cellular catabolic process, oxidation-reduction process
Specific function: oxidoreductase activity, acting on CH-OH group of donors, flavin adenine dinucleotide binding

Gene Ontology:
Function: oxidoreductase activity, acting on CH-OH group of donors; flavin adenine dinucleotide binding
Process: carbon utilization; cellular catabolic process; oxidation-reduction process

Protein: gluconate dehydrogenase (PA2265); also called gad